Status epilepticus leads to Increased, Intracellular Calcium overload
Key event relationship 2783, AOP-Wiki
Upstream event: Status epilepticus
Downstream event: Increased, Intracellular Calcium overload

Taxa (evidence): rat (high)
Life stages: All life stages (high)
Sex: Unspecific (high)

Part of:
- Acetylcholinesterase Inhibition Leading to Neurodegeneration (AOP 281)

Description:
Status epilepticus is defined as continuous seizure activity lasting for more than five minutes, or intermittent seizure activity without regaining of consciousness for the same length of time. Prolonged seizure activity increases neuronal intracellular calcium levels through a variety of mechanisms, such as NMDA receptors, voltage-dependent calcium channels, or release from intracellular calcium stores (Deshpande et al., 2010, Deshpande et al., 2014, Pal et al., 1999).

Evidence collection:
Evidence was collected in multiple ways: literature searches of external databases, review of related KEs and KERS in the AOPWiki, and consultation with experts. Extensive literature searches were conducted in Scopus, Pubmed, and Google Scholar using keywords applicable to each KE, with an initial focus on zebrafish data to then focusing on rat data. Related KEs and KERs in the AOPWiki were also reviewed for relevant evidence and their sources. The “snowball method” was used to find additional articles, i.e., relevant citations within an article were obtained if they provided additional evidence. EndNote reference managing software was used to store results from the literature searches and when possible, a pdf of the manuscript was attached to each record. Papers were reviewed and categorized by whether they contained data to support one or more parts of the AOP. An Excel spreadsheet was used to record reviewed papers and any information worth noting.

Biological plausibility:
Calcium influx through voltage-gated channels and ionotropic receptors has been shown to occur in in vitro and in vivo experiments through targeted antagonism of those channels (Deshpande et al., 2010, Pal et al., 1999).

Empirical evidence:
- Male Sprague-Dawley rats exposed to paraoxon (POX) to induce status epilepticus had increased and prolonged intracellular calcium levels in hippocampal neurons. It appeared that this increase was due to intracellular calcium stores given that inhibition of ryanodine / IP3 receptors lowered calcium levels (Deshpande et al., 2014).
- Status epilepticus induced in male Sprague-Dawley rats in a pilocarpine model showed increases in intracellular hippocampal calcium levels both immediately after status epilepticus and continued to remain elevated days later. Animals that were exposed to pilocarpine but did not develop seizure activity did not show increased intracellular calcium levels (Raza et al., 2004).
- An in vitro model of status epilepticus induced by low magnesium in solution with hippocampal cells obtained from 2-day postnatal Sprague-Dawley rats showed increases in intracellular calcium. This was shown to be influx of calcium as reducing extracellular calcium in solution prevented in rise in intracellular calcium (Pal et al., 1999).
- Another in vitro model of status epilepticus, using hippocampal neurons cultured from 2-day postnatal Sprague-Dawley rats, induced by low extracellular magnesium showed sustained increases in intracellular calcium (calcium plateau) following three hours of in vitro status epilepticus. Calcium levels following SE were reduced when treated with Dantrolene, a ryanodine receptor inhibitor, suggesting the plateau could be due to intracellular calcium stores (Nagarkatti et al., 2010).

Taxonomic applicability:
Intracellular calcium influx has been demonstrated to occur through multiple in vitro (Nagarkatti et al., 2010, Pal et al., 1999) and ex vivo (Deshpande et al., 2014, Raza et al., 2004) experiments in rat models of status epilepticus.

References:
Deshpande, L. S., Carter, D. S., Blair, R. E. & DeLorenzo, R. J. 2010. Development of a prolonged calcium plateau in hippocampal neurons in rats surviving status epilepticus induced by the organophosphate diisopropylfluorophosphate. Toxicol Sci, 116, 623-31. DOI: 10.1093/toxsci/kfq157.
Deshpande, L. S., Carter, D. S., Phillips, K. F., Blair, R. E. & DeLorenzo, R. J. 2014. Development of status epilepticus, sustained calcium elevations and neuronal injury in a rat survival model of lethal paraoxon intoxication. NeuroToxicology, 44, 17-26. DOI: 10.1016/j.neuro.2014.04.006.
Nagarkatti, N., Deshpande, L. S., Carter, D. S. & DeLorenzo, R. J. 2010. Dantrolene inhibits the calcium plateau and prevents the development of spontaneous recurrent epileptiform discharges following in vitro status epilepticus. Eur J Neurosci, 32, 80-8. DOI: 10.1111/j.1460-9568.2010.07262.x.
Pal, S., Sombati, S., Limbrick, D. D., Jr. & DeLorenzo, R. J. 1999. In vitro status epilepticus causes sustained elevation of intracellular calcium levels in hippocampal neurons. Brain Res, 851, 20-31. DOI: 10.1016/s0006-8993(99)02035-1.
Raza, M., Blair, R. E., Sombati, S., Carter, D. S., Deshpande, L. S. & DeLorenzo, R. J. 2004. Evidence that injury-induced changes in hippocampal neuronal calcium dynamics during epileptogenesis cause acquired epilepsy. Proc Natl Acad Sci U S A, 101, 17522-7. DOI: 10.1073/pnas.0408155101.